beta-carboline biosynthesis

Source: MetaCyc pathway diagram

Processes:
1. trp + H+ => CO2 + tryptamine
   catalysed by: AADC; L-tryptophan decarboxylase (needs or is activated by PLP) (inhibited by tryptamine); tryptophan decarboxylase; tryptophan decarboxylase (needs or is activated by PLP) (inhibited by borohydride, phenylhydrazine, iodoacetate, hydrogen cyanide, Hg2+); PsiD; Tdc; DDC (needs or is activated by PLP) (inhibited by carbidopa); tryptophan decarboxylase (needs or is activated by PLP) (inhibited by p-chloromercuribenzoate, D-tryptophan, tryptamine)
2. tryptamine => harmalol
3. a methylated methyl donor + harmalol => harmaline + a demethylated methyl donor
4. A + harmaline => harmine + A(H2)
5. harmalol + A => A(H2) + harmol
6. a methylated methyl donor + harmol => harmine + a demethylated methyl donor

Identifier: PWY-5877
